# 3-Deoxy-D-manno-octulosonyl-lipid IV(A) + CMP-3-deoxy-D-manno-octulosonate <=> Di[3-deoxy-D-manno-octulosonyl]-lipid IV(A) + CMP
KEGG reaction R06285

## Equation
3-Deoxy-D-manno-octulosonyl-lipid IV(A) + CMP-3-deoxy-D-manno-octulosonate <=> Di[3-deoxy-D-manno-octulosonyl]-lipid IV(A) + CMP

## Compounds
  CMP (C00055, C9H14N3O8P)
  CMP-3-deoxy-D-manno-octulosonate (C04121, C17H26N3O15P)

## Pathways
  Lipopolysaccharide biosynthesis (map00540)

## Enzymes
  (Kdo)-lipid IVA 3-deoxy-D-manno-octulosonic acid transferase (EC 2.4.99.13)

## Orthologs
  3-deoxy-D-manno-octulosonic-acid transferase (kdtA, waaA, K02527): Arabidopsis KDTA; E. coli waaA

## Comment
  Same as: R05074

## Cross-references
  RHEA: 28065
